Left side:
- N-eicosanoyl-sphing-4-enine [N-icosanoylsphingosine]: CHEBI:72962; formula C38H75NO3, charge 0; SMILES CCCCCCCCCCCCC/C=C/[C@@H](O)[C@H](CO)NC(=O)CCCCCCCCCCCCCCCCCCC
- H2O [water]: CHEBI:15377; formula H2O, charge 0; SMILES O
Right side:
- eicosanoate [icosanoate]: CHEBI:32360; formula C20H39O2, charge -1; SMILES CCCCCCCCCCCCCCCCCCCC(=O)[O-]
- sphing-4-enine [sphingosine(1+)]: CHEBI:57756; formula C18H38NO2, charge 1; SMILES CCCCCCCCCCCCC/C=C/[C@@H](O)[C@@H]([NH3+])CO
Reaction SMILES (left to right): CCCCCCCCCCCCC/C=C/[C@@H](O)[C@H](CO)NC(=O)CCCCCCCCCCCCCCCCCCC.[H]O[H]>>CCCCCCCCCCCCCCCCCCCC(=O)[O-].CCCCCCCCCCCCC/C=C/[C@@H](O)[C@@H]([NH3+])CO
Status: approved, chemically balanced.

Enzymes curated in Swiss-Prot (3 proteins, 3 organisms):
- Homo sapiens (Human): ACER2, Alkaline ceramidase 2 (Q5QJU3; physiological direction left-to-right; experimental; PMID:20089856)
- Mycobacterium tuberculosis (strain ATCC 25618 / H37Rv): Rv0669c, Neutral ceramidase (O06769; experimental; PMID:20139604)
- Mus musculus (Mouse): Acer2, Alkaline ceramidase 2 (Q8VD53; physiological direction left-to-right; by similarity)

Literature: PMID:20089856, PMID:20139604

These participants make up RHEA:41275: N-eicosanoyl-sphing-4-enine + H2O = eicosanoate + sphing-4-enine
Gene Ontology function: GO:0017040 N-acylsphingosine amidohydrolase activity
Specific form of: an N-acylsphing-4-enine + H2O = sphing-4-enine + a fatty acid (RHEA:20856)
